Yeast SL biosynthetic and degradative pathways
Sphingolipid and methionine metabolism in aging. Daniel Adebayo, et al. J Cell Sci. 2025 Nov 01;138(21). PMC12818196, F1

Key enzyme-encoding genes and lipid intermediates are shown. Ceramide is produced in the ER and later transported to the Golgi complex for further conversion to complex SLs. Myriocin is a SL synthesis inhibitor that targets the first step in the biosynthetic pathway. Thinner dotted lines represent reversible reactions, alternative routes or catabolic (degradative) pathways that feedback into earlier intermediates. The thick (bold) dotted lines indicates transport. Solid arrows indicate forward enzymatic reactions or biosynthetic steps. These are catalyzed by the enzyme(s) written next to the arrow. KDS, 3-ketodihydrosphingosine; DHS, dihydrosphingosine; PHS, phytosphingosine; IPC, inositolphosphorylceramide; MIPC, mannosyl inositolphosphorylceramide; M(IP2)C, mannose-(inositol-P)2-ceramide

Candidate Homo sapiens genes, from OCR of the figure and alias matching: FEN1, SPTLC2, SPTLC1, AGXT, SPTLC3, DHPS, PIEZO1, MED23, ABCC9, GLI3, PCBD1, PTGS1, DPP6, CCL4, CERS1, CCL4L1, PPFIA1, LIAS, CPAP, STK11IP, SLC25A3, CSH1
